Prallethrin
KEGG compound C18510

## Properties
* Formula: C19H24O3
* Exact mass: 300.1725
* Mol weight: 300.39

## Classification
* Pesticides > Pesticides > Insecticides > Pyrethroid insecticides

## Cross-references
* CAS: 23031-36-9
* PubChem: 124489184
* ChEBI: 39391
